# TRAF6
Organism: Homo sapiens

Complexes listed under this subunit:
CD40, TRAF6 [PDB; PDB:1lb6]
TRADD, TRAF6 [KEGG-MEDICUS]
TRAF6, TNFRSF11A [PDB; PDB:1lb5]
MAVS x2, TRAF6 x2 [PDB; PDB:4z8m]
TRAF5 x2, TRAF6 x2 [PDB; PDB:7l3l]
MAP3K7, TAB2, TRAF6 [KEGG-MEDICUS]
MAP3K7, TAB1, TRAF6 [KEGG-MEDICUS]
TRAF6-TAK1 complex: MAP3K7, TRAF6 [CORUM, Compleat; PMID 16543409]
TRAF6-MALT1 complex: MALT1, TRAF6 [CORUM, Compleat; PMID 15125833]
TRAF6 homo-oligomer complex: TRAF6 x2 [CORUM, PDB; PMID 15125833; PDB:3hcs, PDB:8hz2]
PELI1-IRAK4-IRAK1-TRAF6 complex, IL-1-induced: IRAK1, PELI1, IRAK4, TRAF6 [CORUM; PMID 12496252]
Ubiquitin E3 ligase (TRAF6, TAB2, MALT1, UEV1A, BCL10): BCL10, UBE2V1, TAB2, MALT1, TRAF6 [CORUM; PMID 15125833]
Ubiquitin ligase complex (TRAF6, TAB2, MALT1, UEV1A, BCL10): BCL10, TAB2, MALT1, TRAF6 [Compleat; PMID 15125833]
Ecsit complex (ECSIT, MT-CO2, NDUFA1, MT-ND1, TRAF6, NDUFAF1): NDUFA1, MT-CO2, MT-ND1, ECSIT, NDUFAF1, TRAF6 [CORUM, Compleat; PMID 17344420]
TRAF6-TIFA E3 ubiquitin ligase complex: TIFA x6, TRAF6 x3 [ComplexPortal, PDB; PMID 12923550, 30378729, 7678926, 14755292, 22566686, 15492226; PDB:6A33, PDB:6a33, PDB:5ZUJ, PDB:5zuj]